A pathway curated in 1 organisms.

Members:
- Pyoverdin chromophore biosynthetic protein PvcC, 1 protein
- L-ornithine N(5)-monooxygenase (EC 1.14.13.195), 1 protein: L-ornithine + NADPH + O2 = N(5)-hydroxy-L-ornithine + NADP(+) + H2O

Pathway: pyoverdin biosynthesis (siderophore biosynthesis).
